Reaction: 4-S-Glutathionyl-5,6-Dihydroxyindoline [side 1] = 4-S-Glutathionyl-5,6-Dihydroxyindoline [side 2]
Mass and charge balanced. Transport between compartments.
Compounds:
- 4-S-Glutathionyl-5,6-Dihydroxyindoline (MNXM744448; biggM:4glu56dihdind), C18H23N4O8S, charge -1, SMILES N[C@@H](CCC(=O)N[C@@H](CSC1=C2CCNC2=CC(O)=C1O)C(=O)NCC(=O)[O-])C(=O)O

The same reaction in each source database:
- BiGG: 4-S-Glutathionyl-5,6-Dihydroxyindoline [model boundary] = 4-S-Glutathionyl-5,6-Dihydroxyindoline [cytosol]
- BiGG: 4-S-Glutathionyl-5,6-Dihydroxyindoline [model boundary] = 4-S-Glutathionyl-5,6-Dihydroxyindoline [extracellular]

Names: DM 4glu56dihdind; Exchange of 4-S-Glutathionyl-5, 6-Dihydroxyindoline

Source identifiers: BiGG DM_4glu56dihdind_c, BiGG EX_4glu56dihdind_e
MetaNetX MNXR155858
